MNXR179544: RXN-8753

Reaction: 7H-purine = 8-Hydroxypurine
Not balanced or not checked.
Compounds:
- 7H-purine (MNXM1102325; chebi:17258), C5H4N4, charge 0, SMILES C1=NC=NC2=C1NC=N2
- 8-Hydroxypurine (MNXM731241; chebi:179178), C5H4N4O, charge 0, SMILES O=C1NC2=C(N=CN=C2)N1

The same reaction in each source database:
- ModelSEED rxn30970 (RXN-8753; reac_1125): Purine = 8-hydroxypurine
